MNXR157846: Glycine betaine CoA C acetyltransferase

Reaction: 3 dehydrocarnitine coenzyme A (MNXM1092868) + CoA (MNXM727276) = Glycine betaine coenzyme A (MNXM1093064) + acetyl-CoA (MNXM1104266)
Not balanced or not checked.
Compounds:
- 3 dehydrocarnitine coenzyme A (MNXM1092868; biggM:dhcrncoa)
- CoA (MNXM727276; chebi:57287), C21H32N7O16P3S, charge -4, SMILES CC(C)(COP(=O)([O-])OP(=O)([O-])OC[C@H]1O[C@@H](N2C=NC3=C2N=CN=C3N)[C@H](O)[C@@H]1OP(=O)([O-])[O-])[C@@H](O)C(=O)NCCC(=O)NCCS
- Glycine betaine coenzyme A (MNXM1093064; biggM:glybcoa)
- acetyl-CoA (MNXM1104266; chebi:57288), C23H34N7O17P3S, charge -4, SMILES CC(=O)SCCNC(=O)CCNC(=O)[C@H](O)C(C)(C)COP(=O)([O-])OP(=O)([O-])OC[C@H]1O[C@@H](N2C=NC3=C2N=CN=C3N)[C@H](O)[C@@H]1OP(=O)([O-])[O-]

The same reaction in each source database:
- BiGG GLYBACT1r (Glycine betaine CoA C acetyltransferase): Acetyl-CoA + Glycine betaine coenzyme A = Coenzyme A + 3 dehydrocarnitine coenzyme A
